Ligand: nalorphine
Type: synthetic organic, approved drug

Targets:
1. δ receptor [OPRD1] (agonist, partial agonist; pKi 7.4; human; PMID 9686407)
2. κ receptor [OPRK1] (agonist, partial agonist; pKi 7.9-9.1; human; PMID 9686407, 9262330)
3. μ receptor [OPRM1] (antagonist; pKi 8.9; human; PMID 9686407)